Regulon: opcR regulon
Species: Bacillus subtilis subsp. subtilis str. 168
Database: Abasy Atlas
Regulator gene: BSU33840, negative transcriptional regulator of choline uptake systems

Repressed targets (8):
- opuBB (BSU33720), choline transport system permease protein OpuBB: weak evidence
- opuCB (BSU33820), glycine betaine/carnitine/choline transport system permease protein OpuCB: weak evidence
- opuCC (BSU33810), glycine betaine/carnitine/choline-binding protein OpuCC: weak evidence
- opuBC (BSU33710), choline-binding protein: weak evidence
- opuCA (BSU33830), glycine betaine/carnitine/choline transport ATP-binding protein OpuCA: weak evidence
- opuBD (BSU33700), choline transport system permease protein OpuBD: weak evidence
- opuCD (BSU33800), glycine betaine/carnitine/choline transport system permease protein OpuCD: weak evidence
- opuBA (BSU33730), choline transport ATP-binding protein OpuBA: weak evidence
